Candidate Homo sapiens genes, from OCR of the figure and alias matching: FOXO3, TSC1, TSC2, RHEB, SIK3, DEPTOR, MTOR, MLST8, ULK1, RPS6, FLCN, FNIP2

Caption: mTORC1 signaling pathway showing genes (or rather their gene products) that reached exome-wide significance in black. The mTOR pathway is part of a highly evolutionarily conserved nutrient sensing network, and an inhibition of this pathway has been shown to promote longevity and lifespan in model organisms. AKT, protein kinase B; AMPK, AMP-activated protein kinase; DEPTOR, DEP domain-containing mTOR-interacting protein; FLCN, folliculin; FNIP2, folliculin interacting protein 2; FOXO3, Forkhead box O3; mLST8, mammalian lethal with SEC13 protein 8; mTOR, mechanistic target of rapamycin; PI3 K, phosphoinositide 3-kinase; PKA, cAMP-dependent protein kinase; PRAS40, proline-rich AKT substrate of 40 kDa; RAGs, Ras-related GTPases; RAPTOR, regulatory-associated protein of mTOR; RHEB, Ras homolog mTORC1 binding; RPS6, ribosomal protein S6; S6 K1, ribosomal S6 kinase 1; SIK3, salt-inducible kinase 3; TSC1/2, tuberous sclerosis complex 1/2; ULK1, Unc- 51-like kinase 1. More information on the mechanisms of how the three potential longevity genes interact with mTOR can be found in prior literature [49, 50, 52]. Created with BioRender
Paper: German longevity study reveals novel rare pro-longevity alleles clustering in mTOR signaling pathway. Daniel Kolbe, et al. GeroScience. 2025 Jun;47(3). PMC12181166, F4
Pathway figure: mTORC1 signaling pathway showing genes (or rather their gene products) that reached exome-wide significance in black
